MYO7A: pathway-derived functional interactions
Reactome functional interaction network. Organism: Homo sapiens.

MYO7A acts on [activation] RPE65.
MYO7A is acted on by [activation] OTOG, OTOGL, STRC.
MYO7A is acted on by [expression control] GATA2.
MYO7A is functionally linked, without direction, to [same complex] CAPZA1, CAPZA2, CAPZB, CASK, CDH23, CIB2, CLIC5, EPB41L1, EPB41L3, EPS8, EPS8L2, ESPN, ESPNL, EZR, FSCN2, GRXCR1, GRXCR2, GSN, LHFPL5, MPP1, MSN, MYH9, MYO15A, MYO1C, MYO3A, MYO3B, PCDH15, PJVK, PLS1, RDX, RIPOR2, SPTAN1, SPTBN1, TMC1, TMC2, TMIE, TPRN, TRIOBP, TWF1, TWF2, USH1C, USH1G, WHRN, XIRP2.